L-arginine degradation via ADI pathway in Haemophilus influenzae (strain PittGG)

Class: Amino-acid degradation

Sub-pathway: carbamoyl phosphate from L-arginine
Step 2 of 2: Ornithine carbamoyltransferase, gene arcB (CGSHiGG_06290), UniProt A5UHA3, EC 2.1.3.3
  carbamoyl phosphate + L-ornithine = L-citrulline + phosphate + H(+) [RHEA:19513]
  Location: Cytoplasm
  Function: Reversibly catalyzes the transfer of the carbamoyl group from carbamoyl phosphate (CP) to the N(epsilon) atom of ornithine (ORN) to produce L-citrulline.
  Evidence for the pathway: by sequence model
